A KEGG ortholog group

## Functional classification
* KEGG Orthology (KO) > Brite Hierarchies > Protein families: signaling and cellular processes > Transporters
* Transporters > Other transporters > Aquaporins and small neutral solute transporters > Aquaporins

This ortholog is aquaporin.
KEGG ortholog K06188
Symbol: aqpZ, aqpM, AQP9

## Genes in model organisms
* Escherichia coli K-12 MG1655: aqpZ
* Pseudomonas aeruginosa PAO1: aqpZ
* Synechocystis sp. PCC 6803: apqZ

## Cross-references
* COG: COG0580
* GO: 0015250
* TC: 1.A.8

## References
* Calamita G et al. Molecular cloning and characterization of AqpZ, a water channel from Escherichia coli. J Biol Chem 270:29063-6 (1995) PMID:7493926
* Borgnia MJ et al. Functional reconstitution and characterization of AqpZ, the E. coli water channel protein. J Mol Biol 291:1169-79 (1999) doi:10.1006/jmbi.1999.3032
